MNXR96335: Biotin reversible transport via sodium symport

Reaction: Na(+) [side 1] + biotin [side 1] = Na(+) [side 2] + biotin [side 2]
Mass and charge balanced. Transport between compartments.

The same reaction in each source database:
- BiGG BTNt3 (Biotin reversible transport via sodium symport): Biotin [cytosol] + Sodium [cytosol] = Biotin [extracellular] + Sodium [extracellular]
